Relations of Homo sapiens FARSA in KEGG, through Pathway Commons
Pathway Commons derived these pairs by rule from the database's reactions. Any PMIDs belong to those reactions, and may not test the pair.

FARSA catalyses a step that follows the step catalysed by TAT.
FARSA catalyses a step that precedes the step catalysed by ACSL4; ACSM5; ACSS2; ADK; ADPGK; ASNS; ASS1; CARNS1; DCK; FBP1; GMPS; HLCS; LIPT1; NADSYN1; NME1; NME1-NME2; NME2; NME3; NME4; NME5; NME6; NME7; NT5C; PAPSS2; PKLR.
FARSA catalyses a step that precedes the step catalysed by PKM; PPCS; SEPHS1; SLC27A5.